Ortholog: Influenza A virus protein PA-X
KEGG ortholog K25146
Symbol: PA-X

## Pathways
* Viral genome structure (map03230)

## Functional classification
* KEGG Orthology (KO) > Brite Hierarchies > Viral protein families > Viral proteins
* Viral proteins > -ssRNA viruses > Influenza virus

## References
* Fields S and Winter G. Nucleotide sequences of influenza virus segments 1 and 3 reveal mosaic structure of a small viral RNA segment. Cell 28:303-13 (1982) PMID:7060132
